Reaction: L-alanine (MNXM1105732) [side 1] + Na(+) (MNXM27) [side 2] + L-homoserine (MNXM353) [side 2] = L-alanine (MNXM1105732) [side 2] + Na(+) (MNXM27) [side 1] + L-homoserine (MNXM353) [side 1]
Mass and charge balanced. Transport between compartments.

The same reaction in each source database:
- BiGG: L-Homoserine [cytosol] + Sodium [cytosol] + L-Alanine [extracellular] = L-Alanine [cytosol] + L-Homoserine [extracellular] + Sodium [extracellular]
- VMH: Sodium [extracellular] + L-alanine [cytosol] + L-homoserine [extracellular] => Sodium [cytosol] + L-alanine [extracellular] + L-homoserine [cytosol]

Names: Y+LAT2 Utilized transport

Source identifiers: BiGG r1883, VMH r1883
MetaNetX MNXR105795
